dual specificity protein phosphatase 3
KEGG ortholog K17614
Symbol: DUSP3, VHR
EC: 3.1.3.16, 3.1.3.48

## Pathways
- MAPK signaling pathway (map04010)

## Functional classification
- KEGG Orthology (KO) > Brite Hierarchies > Protein families: metabolism > Protein phosphatases and associated proteins
- Enzymes > 3. Hydrolases > 3.1  Acting on ester bonds > 3.1.3  Phosphoric-monoester hydrolases > 3.1.3.16  protein-serine/threonine phosphatase
- Enzymes > 3. Hydrolases > 3.1  Acting on ester bonds > 3.1.3  Phosphoric-monoester hydrolases > 3.1.3.48  protein-tyrosine-phosphatase
- Protein phosphatases and associated proteins > Protein tyrosine phosphatases (PTPs) > Class I PTPs (Dual specificity phosphatases) > Atypical DSPs

## Genes in model organisms
- Homo sapiens (human): DUSP3
- Mus musculus (house mouse): Dusp3
- Rattus norvegicus (rat): Dusp3
- Danio rerio (zebrafish): dusp3a, dusp3b

## Cross-references
- GO: 0008138 0004725

## References
- Schumacher MA et al. Structural basis for the recognition of a bisphosphorylated MAP kinase peptide by human VHR protein Phosphatase. Biochemistry 41:3009-17 (2002) doi:10.1021/bi015799l
